Mdm1 (MGI:MGI:96951)
GO-CAM causal activity model. Organism: Mus musculus.

Annotated activities:
- Saxo6 acts causally upstream of or within retina development in camera-type eye (results in development of retina) [PMID 21052544]
- Saxo6 acts causally upstream of or within photoreceptor cell maintenance (occurs in retinal pigment epithelial cell; occurs in retina) [PMID 18805803]
Other statements:
- Saxo6 (located in centrosome (part of fibroblast)) [PMID 23300604]
- Saxo6 (located in non-motile cilium (part of fibroblast)) [PMID 23300604]